A drug

Properties:
  Formula: C8H11NO4
  Exact mass: 185.0688
  Mol weight: 185.18

Efficacy:
  Antianxiety, Smoking cessation adjunct, Metabotropic glutamate receptor agonist

Targets:
  GRM2

Pathways of the targets:
  Neuroactive ligand-receptor interaction (hsa04080)
  Glutamatergic synapse (hsa04724)

This drug is Eglumegad (INN).
KEGG drug D08908

Classification:
  Target-based classification of drugs > G Protein-coupled receptors > Metabotropic glutamate receptor family > Glutamate (metabotropic) > GRM2

Comment:
  Treatment of general anxiety disorders and smoking cessation
  Chemical structure group: DG01987

Cross-references:
  CAS: 176199-48-7
  PubChem: 96025591
  ChEBI: 194387
  PDB-CCD: 40F[PDBj]
  LigandBox: D08908
  J-GLOBAL: J812.964I
